Reaction: N(1)-acetylspermidine (MNXM501) [side 1] + L-arginine (MNXM739527) [side 2] = N(1)-acetylspermidine (MNXM501) [side 2] + L-arginine (MNXM739527) [side 1]
Mass and charge balanced. Transport between compartments.
Compounds:
- N(1)-acetylspermidine (MNXM501; chebi:58324), C9H23N3O, charge 2, SMILES CC(=O)NCCC[NH2+]CCCC[NH3+]
- L-arginine (MNXM739527; chebi:32682), C6H15N4O2, charge 1, SMILES NC(=[NH2+])NCCC[C@H]([NH3+])C(=O)[O-]

The same reaction in each source database:
- BiGG: L-Arginine [cytosol] + N1-Acetylspermidine [extracellular] = N1-Acetylspermidine [cytosol] + L-Arginine [extracellular]
- VMH: L-arginine [extracellular] + N(1)-acetylspermidinium(2+) [cytosol] => L-arginine [cytosol] + N(1)-acetylspermidinium(2+) [extracellular]

Names: Transport by Y+Lat-2 into Extracellular Space

Source identifiers: BiGG ARGN1ASPMDte, VMH ARGN1ASPMDte
MetaNetX MNXR154734
